MNXR201958: reaction in the MetaNetX namespace

Reaction: diphosphate [side 1] + ADP [side 2] = diphosphate [side 2] + ADP [side 1]
Mass and charge balanced. Transport between compartments.

The same reaction in each source database:
- Rhea 73671: ADP(out) + diphosphate(in) = ADP(in) + diphosphate(out)
